cis-cis-nepetalactol (cpd38547) in ModelSEED biochemistry

formula C10H16O2, charge 0; SMILES CC1=COC(O)[C@H]2[C@@H](C)CC[C@@H]12; InChIKey OJGPEAXUHQRLNC-DJOKAMFZSA-N

Synonyms: (+)-cis,cis-nepetalactol; (1RS,4aR,7S,7aS)-nepetalactol; (4aR,7S,7aS)-4,7-dimethyl-1,4a,5,6,7,7a-hexahydrocyclopenta[c]pyran-1-ol; (4aR,7S,7aS)-nepetalactol; cis,cis-nepetalactol

MetaCyc CPD-22361; ChEBI 144485

Formed in:
- (S)-8-oxocitronellyl enol => cis-cis-nepetalactol (rxn55051)
Consumed in:
- NAD + cis-cis-nepetalactol <=> NADH + H+ + cis-cis-nepetalactone (rxn55052)